Reaction: 1,2-Diacyl-sn-glycerol(16:1(9Z)/14:0) + Phosphatidylethanolamine(14:0/16:1(9Z)) = Triacylglycerol (16:1(9Z)/14:0/16:1(9Z)) + 1-tetradecanoyl-sn-glycero-3-phosphoethanolamine
Not balanced or not checked.
Compounds:
- 1,2-Diacyl-sn-glycerol(16:1(9Z)/14:0) (MNXM1091519; biggM:12dgr1619Z140)
- Phosphatidylethanolamine(14:0/16:1(9Z)) (MNXM1093836; biggM:pe1401619Z)
- Triacylglycerol (16:1(9Z)/14:0/16:1(9Z)) (MNXM1094187; biggM:tag1619Z1401619Z)
- 1-tetradecanoyl-sn-glycero-3-phosphoethanolamine (MNXM1369092; chebi:84299), C19H40NO7P, charge 0, SMILES CCCCCCCCCCCCCC(=O)OC[C@@H](O)COP(=O)([O-])OCC[NH3+]

The same reaction in each source database:
- BiGG: 1-Acyl-sn-glycero-3-phosphoethanolamine (n-C14:0) + Triacylglycerol (16:1(9Z)/14:0/16:1(9Z)) = 1,2-Diacyl-sn-glycerol(16:1(9Z)/14:0) + Phosphatidylethanolamine(14:0/16:1(9Z))

Names: Phospholipid: diacylglycerol acyltransferase (16:1(9Z)/14:0/16:1(9Z))

Source identifiers: BiGG PLDAGAT_HDE_MYRS_HDE_PE_9_c
MetaNetX MNXR161435
